SREBP-SCAP transcription regulator complex, SREBF1 variant
Organism: Homo sapiens
Complex Portal accession: CPX-25745

When the cell is enriched with cholesterol, SCAP binds and stabilizes full-length SREBF1/2 and is anchored in the endoplasmic reticulum (ER) by formation of the SREBP-SCAP-INSIG complex (CPX-25749/CPX-25750). Under conditions of low sterols, the SREBP-SCAP complex is translocated by COPII (CPX-2360)-coated vesicles from the ER to the Golgi where SREBF1/2 is proteolytically cleaved and freed from the membrane to activate the transcription of genes involved in fatty acids and cholesterol biosynthesis.

Properties: SCAP consists of eight transmembrane helices connected by four small hydrophilic loops and three large loops. Two of the large loops (Loops 1 and 7) are in the ER lumen, and the other large loop (Loop 6) faces the cytosol where it binds COPII proteins to initiate transport of the complex to the Golgi. Cholesterol binding to Loop 1 alters the configuration of Loop 6, preventing COPII binding and the exit of SCAP from the ER.

Gene Ontology: SREBP-SCAP complex (GO:0032936); regulation of transcription by RNA polymerase II (GO:0006357); cholesterol metabolic process (GO:0008203); Golgi apparatus (GO:0005794)

Components:
1. SREBF1 (Sterol regulatory element-binding protein 1, UniProt P36956)
2. SCAP (Sterol regulatory element-binding protein cleavage-activating protein, UniProt Q12770)

Reactome: R-HSA-2317520
Evidence: biological system reconstruction evidence based on inference from background scientific knowledge used in manual assertion (ECO:0005547)
References: PMID 32432943, PMID 28841344